KCNA2: pathway-derived functional interactions
Reactome functional interaction network. Organism: Homo sapiens.

KCNA2 is functionally linked, without direction, to [same complex] KCNAB1, KCNAB2, KCNAB3.